Organism: Homo sapiens

Subunits
Actin, cytoplasmic 1 (ACTB, UniProt P60709). Actins are highly conserved proteins that are involved in various types of cell motility and are ubiquitously expressed in all eukaryotic cells.
Actin-like protein 6A (ACTL6A, UniProt O96019). Involved in transcriptional activation and repression of select genes by chromatin remodeling (alteration of DNA-nucleosome topology). Required for maximal ATPase activity of SMARCA4/BRG1/BAF190A and for association of the SMARCA4/BRG1/BAF190A containing remodeling complex BAF with chromatin/nuclear matrix. Belongs to the neural progenitors-specific chromatin remodeling complex (npBAF complex) and is required for the proliferation of neural progenitors. During neural development a switch from a stem/progenitor to a post-mitotic chromatin remodeling mechanism occurs as neurons exit the cell cycle and become committed to their adult state. The transition from proliferating neural stem/progenitor cells to post-mitotic neurons requires a switch in subunit composition of the npBAF and nBAF complexes. As neural progenitors exit mitosis and differentiate into neurons, npBAF complexes which contain ACTL6A/BAF53A and PHF10/BAF45A, are exchanged for homologous alternative ACTL6B/BAF53B and DPF1/BAF45B or DPF3/BAF45C subunits in neuron-specific complexes (nBAF). The npBAF complex is essential for the self-renewal/proliferative capacity of the multipotent neural stem cells. The nBAF complex along with CREST plays a role regulating the activity of genes essential for dendrite growth (By similarity). Component of the NuA4 histone acetyltransferase (HAT) complex which is involved in transcriptional activation of select genes principally by acetylation of nucleosomal histones H4 and H2A. This modification may both alter nucleosome - DNA interactions and promote interaction of the modified histones with other proteins which positively regulate transcription. This complex may be required for the activation of transcriptional programs associated with oncogene and proto-oncogene mediated growth induction, tumor suppressor mediated growth arrest and replicative senescence, apoptosis, and DNA repair. NuA4 may also play a direct role in DNA repair when recruited to sites of DNA damage. Putative core component of the chromatin remodeling INO80 complex which is involved in transcriptional regulation, DNA replication and probably DNA repair.
AT-rich interactive domain-containing protein 1A (ARID1A, UniProt O14497). Involved in transcriptional activation and repression of select genes by chromatin remodeling (alteration of DNA-nucleosome topology). Binds DNA non-specifically. Belongs to the neural progenitors-specific chromatin remodeling complex (npBAF complex) and the neuron-specific chromatin remodeling complex (nBAF complex). During neural development a switch from a stem/progenitor to a post-mitotic chromatin remodeling mechanism occurs as neurons exit the cell cycle and become committed to their adult state. The transition from proliferating neural stem/progenitor cells to post-mitotic neurons requires a switch in subunit composition of the npBAF and nBAF complexes. As neural progenitors exit mitosis and differentiate into neurons, npBAF complexes which contain ACTL6A/BAF53A and PHF10/BAF45A, are exchanged for homologous alternative ACTL6B/BAF53B and DPF1/BAF45B or DPF3/BAF45C subunits in neuron-specific complexes (nBAF). The npBAF complex is essential for the self-renewal/proliferative capacity of the multipotent neural stem cells. The nBAF complex along with CREST plays a role regulating the activity of genes essential for dendrite growth (By similarity).
Chromodomain-helicase-DNA-binding protein 4 (CHD4, UniProt Q14839), EC 3.6.4.12. Component of the histone deacetylase NuRD complex which participates in the remodeling of chromatin by deacetylating histones.
Zinc finger protein ubi-d4 (DPF2, UniProt Q92785). May be a transcription factor required for the apoptosis response following survival factor withdrawal from myeloid cells. Might also have a role in the development and maturation of lymphoid cells.
Transcriptional repressor p66-beta (GATAD2B, UniProt Q8WXI9). Transcriptional repressor. Enhances MBD2-mediated repression. Efficient repression requires the presence of GATAD2A. Targets MBD3 to discrete loci in the nucleus. May play a role in synapse development.
Histone deacetylase 1 (HDAC1, UniProt Q13547), EC 3.5.1.98. Responsible for the deacetylation of lysine residues on the N-terminal part of the core histones (H2A, H2B, H3 and H4). Histone deacetylation gives a tag for epigenetic repression and plays an important role in transcriptional regulation, cell cycle progression and developmental events. Histone deacetylases act via the formation of large multiprotein complexes. Deacetylates SP proteins, SP1 and SP3, and regulates their function. Component of the BRG1-RB1-HDAC1 complex, which negatively regulates the CREST-mediated transcription in resting neurons. Upon calcium stimulation, HDAC1 is released from the complex and CREBBP is recruited, which facilitates transcriptional activation. Deacetylates TSHZ3 and regulates its transcriptional repressor activity. Deacetylates 'Lys-310' in RELA and thereby inhibits the transcriptional activity of NF-kappa-B. Deacetylates NR1D2 and abrogates the effect of KAT5-mediated relieving of NR1D2 transcription repression activity. Component of a RCOR/GFI/KDM1A/HDAC complex that suppresses, via histone deacetylase (HDAC) recruitment, a number of genes implicated in multilineage blood cell development. Involved in CIART-mediated transcriptional repression of the circadian transcriptional activator: CLOCK-ARNTL/BMAL1 heterodimer. Required for the transcriptional repression of circadian target genes, such as PER1, mediated by the large PER complex or CRY1 through histone deacetylation.
Histone deacetylase 2 (HDAC2, UniProt Q92769), EC 3.5.1.98. Forms transcriptional repressor complexes by associating with MAD, SIN3, YY1 and N-COR. Interacts in the late S-phase of DNA-replication with DNMT1 in the other transcriptional repressor complex composed of DNMT1, DMAP1, PCNA, CAF1. Deacetylates TSHZ3 and regulates its transcriptional repressor activity
Heterogeneous nuclear ribonucleoproteins C1/C2 (HNRNPC, UniProt P07910). Binds pre-mRNA and nucleates the assembly of 40S hnRNP particles. Single HNRNPC tetramers bind 230-240 nucleotides. Trimers of HNRNPC tetramers bind 700 nucleotides. May play a role in the early steps of spliceosome assembly and pre-mRNA splicing. Interacts with poly-U tracts in the 3'-UTR or 5'-UTR of mRNA and modulates the stability and the level of translation of bound mRNA molecules.
Methyl-CpG-binding domain protein 2 (MBD2, UniProt Q9UBB5). Binds CpG islands in promoters where the DNA is methylated at position 5 of cytosine within CpG dinucleotides. Binds hemi-methylated DNA as well. Recruits histone deacetylases and DNA methyltransferases. Acts as transcriptional repressor and plays a role in gene silencing. Isoform 1 may enhance the activation of some unmethylated cAMP-responsive promoters. Reports about DNA demethylase activity of isoform 2 are contradictory
Methyl-CpG-binding domain protein 3 (MBD3, UniProt O95983). Acts as transcriptional repressor and plays a role in gene silencing. Does not bind to DNA by itself (PubMed:12124384). Binds to DNA with a preference for sites containing methylated CpG dinucleotides (in vitro). Binds to a lesser degree DNA containing unmethylated CpG dinucleotides (PubMed:24307175). Recruits histone deacetylases and DNA methyltransferases.
Metastasis-associated protein MTA2 (MTA2, UniProt O94776). May be involved in the regulation of gene expression as repressor and activator. The repression might be related to covalent modification of histone proteins.
Histone-binding protein RBBP4 (RBBP4, UniProt Q09028). Core histone-binding subunit that may target chromatin assembly factors, chromatin remodeling factors and histone deacetylases to their histone substrates in a manner that is regulated by nucleosomal DNA. Component of several complexes which regulate chromatin metabolism. These include the chromatin assembly factor 1 (CAF-1) complex, which is required for chromatin assembly following DNA replication and DNA repair; the core histone deacetylase (HDAC) complex, which promotes histone deacetylation and consequent transcriptional repression; the nucleosome remodeling and histone deacetylase complex (the NuRD complex), which promotes transcriptional repression by histone deacetylation and nucleosome remodeling; the PRC2/EED-EZH2 complex, which promotes repression of homeotic genes during development; and the NURF (nucleosome remodeling factor) complex.
Transcription activator BRG1 (SMARCA4, UniProt P51532), EC 3.6.4.-. Transcriptional coactivator cooperating with nuclear hormone receptors to potentiate transcriptional activation. Component of the CREST-BRG1 complex, a multiprotein complex that regulates promoter activation by orchestrating a calcium-dependent release of a repressor complex and a recruitment of an activator complex. In resting neurons, transcription of the c-FOS promoter is inhibited by BRG1-dependent recruitment of a phospho-RB1-HDAC repressor complex. Upon calcium influx, RB1 is dephosphorylated by calcineurin, which leads to release of the repressor complex. At the same time, there is increased recruitment of CREBBP to the promoter by a CREST-dependent mechanism, which leads to transcriptional activation. The CREST-BRG1 complex also binds to the NR2B promoter, and activity-dependent induction of NR2B expression involves a release of HDAC1 and recruitment of CREBBP. Belongs to the neural progenitors-specific chromatin remodeling complex (npBAF complex) and the neuron-specific chromatin remodeling complex (nBAF complex). During neural development a switch from a stem/progenitor to a post-mitotic chromatin remodeling mechanism occurs as neurons exit the cell cycle and become committed to their adult state. The transition from proliferating neural stem/progenitor cells to post-mitotic neurons requires a switch in subunit composition of the npBAF and nBAF complexes. As neural progenitors exit mitosis and differentiate into neurons, npBAF complexes which contain ACTL6A/BAF53A and PHF10/BAF45A, are exchanged for homologous alternative ACTL6B/BAF53B and DPF1/BAF45B or DPF3/BAF45C subunits in neuron-specific complexes (nBAF). The npBAF complex is essential for the self-renewal/proliferative capacity of the multipotent neural stem cells. The nBAF complex along with CREST plays a role regulating the activity of genes essential for dendrite growth. SMARCA4/BAF190A may promote neural stem cell self-renewal/proliferation by enhancing Notch-dependent proliferative signals, while concurrently making the neural stem cell insensitive to SHH-dependent differentiating cues (By similarity). Acts as a corepressor of ZEB1 to regulate E-cadherin transcription and is required for induction of epithelial-mesenchymal transition (EMT) by ZEB1.
SWI/SNF-related matrix-associated actin-dependent regulator of chromatin subfamily B member 1 (SMARCB1, UniProt Q12824). Core component of the BAF (hSWI/SNF) complex. This ATP-dependent chromatin-remodeling complex plays important roles in cell proliferation and differentiation, in cellular antiviral activities and inhibition of tumor formation. The BAF complex is able to create a stable, altered form of chromatin that constrains fewer negative supercoils than normal. This change in supercoiling would be due to the conversion of up to one-half of the nucleosomes on polynucleosomal arrays into asymmetric structures, termed altosomes, each composed of 2 histones octamers. Stimulates in vitro the remodeling activity of SMARCA4/BRG1/BAF190A. Involved in activation of CSF1 promoter. Belongs to the neural progenitors-specific chromatin remodeling complex (npBAF complex) and the neuron-specific chromatin remodeling complex (nBAF complex). During neural development a switch from a stem/progenitor to a post-mitotic chromatin remodeling mechanism occurs as neurons exit the cell cycle and become committed to their adult state. The transition from proliferating neural stem/progenitor cells to post-mitotic neurons requires a switch in subunit composition of the npBAF and nBAF complexes. As neural progenitors exit mitosis and differentiate into neurons, npBAF complexes which contain ACTL6A/BAF53A and PHF10/BAF45A, are exchanged for homologous alternative ACTL6B/BAF53B and DPF1/BAF45B or DPF3/BAF45C subunits in neuron-specific complexes (nBAF). The npBAF complex is essential for the self-renewal/proliferative capacity of the multipotent neural stem cells. The nBAF complex along with CREST plays a role regulating the activity of genes essential for dendrite growth (By similarity). Plays a key role in cell-cycle control and causes cell cycle arrest in G0/G1.
SWI/SNF complex subunit SMARCC1 (SMARCC1, UniProt Q92922). Involved in transcriptional activation and repression of select genes by chromatin remodeling (alteration of DNA-nucleosome topology). May stimulate the ATPase activity of the catalytic subunit of the complex. Belongs to the neural progenitors-specific chromatin remodeling complex (npBAF complex) and the neuron-specific chromatin remodeling complex (nBAF complex). During neural development a switch from a stem/progenitor to a post-mitotic chromatin remodeling mechanism occurs as neurons exit the cell cycle and become committed to their adult state. The transition from proliferating neural stem/progenitor cells to post-mitotic neurons requires a switch in subunit composition of the npBAF and nBAF complexes. As neural progenitors exit mitosis and differentiate into neurons, npBAF complexes which contain ACTL6A/BAF53A and PHF10/BAF45A, are exchanged for homologous alternative ACTL6B/BAF53B and DPF1/BAF45B or DPF3/BAF45C subunits in neuron-specific complexes (nBAF). The npBAF complex is essential for the self-renewal/proliferative capacity of the multipotent neural stem cells. The nBAF complex along with CREST plays a role regulating the activity of genes essential for dendrite growth (By similarity).
SWI/SNF complex subunit SMARCC2 (SMARCC2, UniProt Q8TAQ2). Involved in transcriptional activation and repression of select genes by chromatin remodeling (alteration of DNA-nucleosome topology). Can stimulate the ATPase activity of the catalytic subunit of these complexes. May be required for CoREST dependent repression of neuronal specific gene promoters in non-neuronal cells. Belongs to the neural progenitors-specific chromatin remodeling complex (npBAF complex) and the neuron-specific chromatin remodeling complex (nBAF complex). During neural development a switch from a stem/progenitor to a post-mitotic chromatin remodeling mechanism occurs as neurons exit the cell cycle and become committed to their adult state. The transition from proliferating neural stem/progenitor cells to post-mitotic neurons requires a switch in subunit composition of the npBAF and nBAF complexes. As neural progenitors exit mitosis and differentiate into neurons, npBAF complexes which contain ACTL6A/BAF53A and PHF10/BAF45A, are exchanged for homologous alternative ACTL6B/BAF53B and DPF1/BAF45B or DPF3/BAF45C subunits in neuron-specific complexes (nBAF). The npBAF complex is essential for the self-renewal/proliferative capacity of the multipotent neural stem cells. The nBAF complex along with CREST plays a role regulating the activity of genes essential for dendrite growth (By similarity).
SWI/SNF-related matrix-associated actin-dependent regulator of chromatin subfamily D member 2 (SMARCD2, UniProt Q92925). Involved in transcriptional activation and repression of select genes by chromatin remodeling (alteration of DNA-nucleosome topology).
SWI/SNF-related matrix-associated actin-dependent regulator of chromatin subfamily E member 1 (SMARCE1, UniProt Q969G3). Involved in transcriptional activation and repression of select genes by chromatin remodeling (alteration of DNA-nucleosome topology). Belongs to the neural progenitors-specific chromatin remodeling complex (npBAF complex) and the neuron-specific chromatin remodeling complex (nBAF complex). During neural development a switch from a stem/progenitor to a post-mitotic chromatin remodeling mechanism occurs as neurons exit the cell cycle and become committed to their adult state. The transition from proliferating neural stem/progenitor cells to post-mitotic neurons requires a switch in subunit composition of the npBAF and nBAF complexes. As neural progenitors exit mitosis and differentiate into neurons, npBAF complexes which contain ACTL6A/BAF53A and PHF10/BAF45A, are exchanged for homologous alternative ACTL6B/BAF53B and DPF1/BAF45B or DPF3/BAF45C subunits in neuron-specific complexes (nBAF). The npBAF complex is essential for the self-renewal/proliferative capacity of the multipotent neural stem cells. The nBAF complex along with CREST plays a role regulating the activity of genes essential for dendrite growth (By similarity). Required for the coactivation of estrogen responsive promoters by Swi/Snf complexes and the SRC/p160 family of histone acetyltransferases (HATs). Also specifically interacts with the CoREST corepressor resulting in repression of neuronal specific gene promoters in non-neuronal cells.

Enzyme or complex: LARC complex (LCR-associated remodeling complex)